One subsystem of OptFlux repository model iSR432, a genome-scale metabolic model of an organism that the file does not name: 4 reactions.

- ATP C10H12N5O13P3 + Alpha-D-Ribose 5-phosphate <-> AMP C10H12N5O7P + H+ + 5-Phospho-alpha-D-ribose 1-diphosphate in the cytosol. phosphoribosylpyrophosphatesynthetase (EC 2.7.6.1), no gene assigned.
- Alpha-D-Ribose 5-phosphate <-> ru5p-D in the cytosol. ribose-5-phosphateisomerase (EC 5.3.1.6), no gene assigned.
- ru5p-D <-> xu5p-D in the cytosol. ribulose5-phosphate3-epimerase (EC 5.1.3.1), no gene assigned.
- D-Erythrose 4-phosphate + xu5p-D <-> D-Fructose 6-phosphate + Glyceraldehyde 3-phosphate in the cytosol. transketolase (EC 2.2.1.1), no gene assigned.

Subsystem: pentose phosphate pathway